Relations of Homo sapiens RTRAF in HumanCyc, through Pathway Commons
These relations were computed from reaction records, so a cited paper may support only one of the underlying steps.

RTRAF catalyses a step that precedes the step catalysed by GUK1 [PMID 8663313, 21311021]; NT5C2 [PMID 10766785, 21311021].